Caption: Signaling and Transcriptional Regulation of Th2 Cells. This diagram illustrates the complex network regulating Th2 cell function. Key activating pathways are initiated by external cytokines: Interleukin-4 (IL-4) activates the STAT6 pathway, and Interleukin-2 (IL-2) activates the STAT5 pathway. These signals induce the master transcription factors GATA3 and C-MAF, which drive the expression of effector cytokines IL-4, IL-5, and IL-13. This network is tightly controlled by multiple negative feedback mechanisms. Internally, the STAT6 pathway induces inhibitors like SOCS and Grail, while the transcription factor T-bet antagonizes the Th2 program. Externally, regulatory T cells (Tregs) suppress Th2 cells through both direct cell contact-dependent inhibition and the release of inhibitory cytokines like IL-10
Paper: The Immunogenetic Landscape of Allergic Rhinitis: from Cellular Effectors to Gene Regulation and Targeted Therapies. Xu Zhang, et al. Int J Biol Sci. 2026;22(3). PMC12837821, F3
Pathway figure: Signaling and Transcriptional Regulation of Th2 Cells
